# Dgkq (diacylglycerol kinase, theta)

Organism: Mus musculus
Source: PhosphoSitePlus regulatory sites

Modified sites with a known effect (4):
- S15 phosphorylation: GARTWPGsGSPRLGS | function: enzymatic activity, induced | PMID 38272356
- S17 phosphorylation: RTWPGSGsPRLGSPA | function: enzymatic activity, induced | PMID 38272356
- S22 phosphorylation: SGSPRLGsPAGSPVL | function: enzymatic activity, induced | PMID 38272356
- S26 phosphorylation: RLGSPAGsPVLGISG | function: enzymatic activity, induced | PMID 38272356

Protein type: EC 2.7.1.107; Kinase, lipid; Lipid Metabolism - glycerolipid; Lipid Metabolism - glycerophospholipid; Motility/polarity/chemotaxis
UniProt: Q6P5E8
